NOL3: innate immunity interactions
Curated in InnateDB. Organism: Homo sapiens.

NOL3 physically associates with NOL3 (physical association). pull down, epithelial cell, embryonic kidney cell line, PMID 16189514; affinity chromatography technology, PMID 16189514